# 4,5-dihydroxyphthalate decarboxylase
EC 4.1.1.55
Class: Lyases > Carbon-carbon lyases > Carboxy-lyases
Systematic name: 4,5-dihydroxyphthalate carboxy-lyase (3,4-dihydroxybenzoate-forming)
Also called: 4,5-dihydroxyphthalate carboxy-lyase

[Reaction]
- 4,5-dihydroxyphthalate = 3,4-dihydroxybenzoate + CO2

[Reactions in KEGG]
- 4-Hydroxyphthalate <=> 3-Hydroxybenzoate + CO2 (R05375)
- 4,5-Dihydroxyphthalate <=> 3,4-Dihydroxybenzoate + CO2 (R01635)

[Substrates]
- 4,5-dihydroxyphthalate

[Products]
- 3,4-dihydroxybenzoate; CO2

[Pathways]
- Polycyclic aromatic hydrocarbon degradation (map00624)
- Metabolic pathways (map01100)
- Microbial metabolism in diverse environments (map01120)

[Orthologs]
- 4,5-dihydroxyphthalate decarboxylase (pht5, K04102)

[History]
- EC 4.1.1.55 created 1972

[References]
- Ribbons DW and Evans WC. Oxidative metabolism of phthalic acid by soil pseudomonads. Biochem J 76:310-8 (1960) PMID:16748829
